Snora65 (MGI:MGI:2148176)
GO-CAM causal activity model. Organism: Mus musculus.

Annotated activities:
- Snora65 has no recorded biological process [no data found: GO_REF:0000015]
- Snora65 has no recorded molecular function [no data found: GO_REF:0000015]
Other statements:
- Snora65 (part of sno(s)RNA-containing ribonucleoprotein complex) [sequence orthology: PMID 11387227]